A lipid-related gene of Mus musculus (LIPID MAPS Proteome Database).

Function: Co-chaperone for HSPA8/Hsc70. Plays a role in protein transport into mitochondria via its role as co-chaperone. Stimulates ATP hydrolysis, but not the folding of unfolded proteins mediated by HSPA1A (in vitro). Promotes apoptosis in response to cellular stress mediated by exposure to anisomycin or UV (By similarity). Functions as co-chaperone for HSPA1B and negatively regulates the translocation of BAX from the cytosol to mitochondria in response to cellular stress, thereby protecting cells against apoptosis. {ECO:0000250, ECO:0000269 PubMed:14752510}.
Similarity: Contains 1 CR-type zinc finger. {ECO:0000305}.
Similarity: Contains 1 J domain. {ECO:0000305}.
Subcellular Location: Membrane {ECO:0000250}; Lipid-anchor {ECO:0000250}. Cytoplasm {ECO:0000250}. Microsome {ECO:0000250}. Mitochondrion {ECO:0000250}. Nucleus {ECO:0000250}. Cytoplasm, perinuclear region {ECO:0000250}. Note=Primarily cytoplasmic and associated with microsomes. A minor proportion is associated with nuclei and mitochondria (By similarity). {ECO:0000250}.
Subunit: Identified in a complex with HSPA1B and BAX. {ECO:0000269 PubMed:14752510}.
KEGG pathways: Protein processing in endoplasmic reticulum
GO function: ATP binding (IEA); chaperone binding (ISS); Hsp70 protein binding (ISS); low-density lipoprotein particle receptor binding (ISO); metal ion binding (IEA)
GO process: androgen receptor signaling pathway (IMP); DNA damage response, detection of DNA damage (IEA); negative regulation of apoptotic process (ISS); negative regulation of JUN kinase activity (ISS); positive regulation of apoptotic process (ISS); protein folding (IEA); protein localization to mitochondrion (ISS); regulation of protein transport (ISS); response to heat (IEA); spermatogenesis (IMP); sperm motility (IMP)
GO component: cytosol (IEA); endoplasmic reticulum (IEA); extracellular vesicular exosome (IEA); membrane (IEA); mitochondrion (IEA); nucleus (IEA)
Domains: Chaperone DnaJ; Chaperone DnaJ, C-terminal; DnaJ domain, conserved site; DnaJ_domain; HSP40/DnaJ peptide-binding; Heat shock protein DnaJ, cysteine-rich domain

The entry described above is Dnaja1, DnaJ (Hsp40) homolog, subfamily A, member 1 (Mus musculus).